Pathway: IMP biosynthesis via salvage pathway
Organism: Streptococcus thermophilus (strain CNRZ 1066)

Class: Purine metabolism

Sub-pathway: IMP from hypoxanthine
Step 1 of 1: Hypoxanthine-guanine phosphoribosyltransferase, gene hpt (str0011), UniProt Q5M216, EC 2.4.2.8
  hypoxanthine + 5-phospho-alpha-D-ribose 1-diphosphate => IMP + diphosphate [RHEA:17973]
  guanine + 5-phospho-alpha-D-ribose 1-diphosphate => GMP + diphosphate [RHEA:25424]
  Cofactors: Mg(2+)
  Location: Cytoplasm
  Function: Purine salvage pathway enzyme that catalyzes the transfer of the ribosyl-5-phosphate group from 5-phospho-alpha-D-ribose 1-diphosphate (PRPP) to the N9 position of the 6-oxopurines hypoxanthine and guanine to form the corresponding ribonucleotides IMP (inosine 5'-monophosphate) and GMP (guanosine 5'-monophosphate), with the release of PPi.
  Evidence for the pathway: by similarity
